Exopolysaccharide biosynthesis in Rhizobium leguminosarum bv. trifolii

Class: Glycan metabolism

Member: UDP-glucose 4-epimerase, gene exoB, UniProt Q59745, EC 5.1.3.2
  UDP-alpha-D-glucose = UDP-alpha-D-galactose [RHEA:22168]
  Cofactors: NAD(+)
